asip2b (ZFIN:ZDB-GENE-150212-1)
Organism: Danio rerio
Type: Gene Ontology causal activity model

Annotated activities:
- asip2b acts causally upstream of or within pigmentation [PMID 20980662]
- asip2b has type 1 melanocortin receptor binding [PMID 20980662]